alpha-D-galactosyl-(1,3)-[alpha-L-fucosyl-(1,2)]-D-galactoside (cpd12635) in ModelSEED biochemistry

formula C18H31O15R, charge 0, mass 488.0; SMILES *O[C@@H]1O[C@H](CO)[C@H](O)[C@H](O[C@H]2O[C@H](CO)[C@H](O)[C@H](O)[C@H]2O)[C@H]1O[C@@H]1O[C@@H](C)[C@@H](O)[C@@H](O)[C@@H]1O

Synonyms: Glycoprotein alpha-D-galactosyl-(1,3)-[alpha-L-fucosyl-(1,2)]-D-galactose; alpha-D-Gal-(1->3)-[alpha-L-Fuc-(1->2)]-beta-D-Gal-OR; alpha-D-Galactosyl-(1->3)-[alpha-L-fucosyl(1->2)]-D-galactosyl-R; an alpha-D-galactosyl-(1->3)-[alpha-L-fucosyl-(1->2)]-beta-D-galactosyl derivative

KEGG C04866; ChEBI 140328

Formed in:
- UDP-galactose + alpha-L-Fucosyl-(1->2)-D-galactosyl-R <=> UDP + H+ + alpha-D-galactosyl-(1,3)-[alpha-L-fucosyl-(1,2)]-D-galactoside (rxn06722, EC 2.4.1.37)
- alpha-L-Fucosyl-(1->2)-D-galactosyl-R + UDP-D-galactopyranose <=> UDP + H+ + alpha-D-galactosyl-(1,3)-[alpha-L-fucosyl-(1,2)]-D-galactoside (rxn48901)